NADH dehydrogenase (ubiquinone) 1 beta subcomplex subunit 5
KEGG ortholog K03961
Symbol: NDUFB5

[Pathways]
  Oxidative phosphorylation (map00190)
  Metabolic pathways (map01100)
  Thermogenesis (map04714)
  Retrograde endocannabinoid signaling (map04723)
  Non-alcoholic fatty liver disease (map04932)
  Alzheimer disease (map05010)
  Parkinson disease (map05012)
  Amyotrophic lateral sclerosis (map05014)
  Huntington disease (map05016)
  Prion disease (map05020)
  Pathways of neurodegeneration - multiple diseases (map05022)
  Chemical carcinogenesis - reactive oxygen species (map05208)
  Diabetic cardiomyopathy (map05415)

[Modules]
  NADH dehydrogenase (ubiquinone) 1 beta subcomplex (M00147)

[Genes in model organisms]
  Homo sapiens (human): NDUFB5
  Mus musculus (house mouse): Ndufb5
  Drosophila melanogaster (fruit fly): ND-SGDH
  Caenorhabditis elegans (nematode): ndub-5
  Rattus norvegicus (rat): Ndufb5
  Danio rerio (zebrafish): ndufb5

[Cross-references]
  TC: 3.D.1.6

[References]
  Ton C et al. Identification and primary structure of five human NADH-ubiquinone oxidoreductase subunits. Biochem Biophys Res Commun 241:589-94 (1997) PMID:9425316
